EC 1.17.99.6: epoxyqueuosine reductase

Other names: oQ reductase
Class: Oxidoreductases (EC 1.-.-.-) > Acting on CH or CH2 groups (EC 1.17.-.-) > With other acceptors (EC 1.17.99.-)
Reaction catalysed:
- epoxyqueuosine(34) in tRNA + AH2 = queuosine(34) in tRNA + A + H2O
Rhea reactions: epoxyqueuosine(34) in tRNA + AH2 = queuosine(34) in tRNA + A + H2O (RHEA:32159)
Comments:
- This enzyme catalyzes the last step in the bacterial biosynthetic pathway to queuosine, the modified guanosine base in the wobble position in tRNAs specific for Tyr, His, Asp or Asn.
- Two types of enzymes are known to catalyze this activity.
- QueG enzymes are cobalamin-dependent, while QueH enzymes contain a [4Fe-4S] metallocluster along with an adjacent coordinated iron metal.
Cofactors recorded on its proteins: cob(II)alamin (31), [4Fe-4S] cluster (31)
Pathways recorded on its proteins:
- tRNA modification; tRNA-queuosine biosynthesis (41)

Swiss-Prot proteins (41 in 41 organisms):
- Acinetobacter baylyi (strain ATCC 33305 / BD413 / ADP1): queH (Q6FAK7)
- Alicycliphilus denitrificans (strain DSM 14773 / CIP 107495 / K601): queG (F4G4E2)
- Aliivibrio fischeri (strain ATCC 700601 / ES114) (Vibrio fischeri): queG (Q5E2C3)
- Atelocyanobacterium thalassa (isolate ALOHA): queG (D3ENT3)
- Bacillus anthracis: queG (Q81YT7)
- Bacillus cereus (strain ATCC 14579 / DSM 31 / CCUG 7414 / JCM 2152 / NBRC 15305 / NCIMB 9373 / NCTC 2599 / NRRL B-3711): queG (Q81I72)
- Bacillus subtilis (strain 168): queG (P97030)
- Bordetella pertussis (strain Tohama I / ATCC BAA-589 / NCTC 13251): queH (Q7VYQ1)
- Burkholderia pseudomallei (strain K96243): queG (Q63WN0)
- Cellulophaga algicola (strain DSM 14237 / IC166 / ACAM 630): queG (E6X4P3)
- Cyclobacterium marinum (strain ATCC 25205 / DSM 745 / LMG 13164 / NCIMB 1802) (Flectobacillus marinus): queG (G0J2F8)
- Dehalococcoides mccartyi (strain ATCC BAA-2266 / KCTC 15142 / 195) (Dehalococcoides ethenogenes (strain 195)): queH (Q3Z8V0)
- Enterococcus faecalis (strain ATCC 700802 / V583): queG (Q834R1)
- Escherichia coli (strain K12): queG (P39288)
- Flavobacterium psychrophilum (strain ATCC 49511 / DSM 21280 / CIP 103535 / JIP02/86): queG (A6H1G2)
- Francisella cf. novicida (strain Fx1): queG (F4BEN2)
- Gloeobacter violaceus (strain ATCC 29082 / PCC 7421): queG (Q7NKL3)
- Haemophilus influenzae (strain ATCC 51907 / DSM 11121 / KW20 / Rd): queH (P44068)
- Helicobacter pylori (strain ATCC 700392 / 26695) (Campylobacter pylori): queH (O24926)
- Histophilus somni (strain 129Pt) (Haemophilus somnus): queH (Q0I1Q0)
- Lactococcus garvieae (strain Lg2) (Enterococcus seriolicida): queG (F9VEN7)
- Leadbetterella byssophila (strain DSM 17132 / JCM 16389 / KACC 11308 / NBRC 106382 / 4M15): queG (E4RUV9)
- Listeria monocytogenes serovar 1/2a (strain ATCC BAA-679 / EGD-e): queG (Q8Y8H0)
- Prochlorococcus marinus (strain NATL2A): queG (Q46I55)
- Pseudomonas aeruginosa (strain ATCC 15692 / DSM 22644 / CIP 104116 / JCM 14847 / LMG 12228 / 1C / PRS 101 / PAO1): queG (Q9HUL4)
- Roseobacter litoralis (strain ATCC 49566 / DSM 6996 / JCM 21268 / NBRC 15278 / OCh 149): queG (F7ZDR3)
- Salmonella typhimurium (strain LT2 / SGSC1412 / ATCC 700720): queG (Q8ZKA8)
- Shewanella oneidensis (strain ATCC 700550 / JCM 31522 / CIP 106686 / LMG 19005 / NCIMB 14063 / MR-1): queG (Q8EAN7)
- Shigella dysenteriae serotype 1 (strain Sd197): queG (Q328E3)
- Staphylococcus aureus (strain Mu50 / ATCC 700699): queH (A0A0H3JUG6)
- Staphylococcus aureus (strain NCTC 8325 / PS 47): queG (Q2FX88)
- Staphylococcus epidermidis (strain ATCC 12228 / FDA PCI 1200): queH (A0A0H2VKG8)
- Streptococcus pyogenes serotype M1: queH (Q9A1K3)
- Synechococcus sp. (strain CC9605): queG (Q3ANP3)
- Synechococcus sp. (strain RCC307): queG (A5GPV1)
- Synechocystis sp. (strain ATCC 27184 / PCC 6803 / Kazusa): queG (P73526)
- Thermosynechococcus vestitus (strain NIES-2133 / IAM M-273 / BP-1): queG (Q8DLA9)
- Thermotoga maritima (strain ATCC 43589 / DSM 3109 / JCM 10099 / NBRC 100826 / MSB8): queH (Q9WZJ0)
- Vibrio cholerae serotype O1 (strain ATCC 39315 / El Tor Inaba N16961): queG (Q9KV16)
- Xanthomonas campestris pv. campestris (strain ATCC 33913 / DSM 3586 / NCPPB 528 / LMG 568 / P 25): queG (Q8P8E0)
- Yersinia pestis: queG (Q7CKM4)
